Regulated entity: creatine
Type: small molecule
Organism: Homo sapiens
Identifier: CHEBI:16919

Curated causal relations that act on it:
SLC6A8 (Sodium- and chloride-dependent creatine transporter 1) up-regulates the quantity of creatine (small molecule) by relocalization.
  Evidence (PMID 18652074; Homo sapiens): CRT is essential for normal brain function as mutations in the CRT gene (SLC6A8) result in X-linked mental retardation, associated with the almost complete lack of creatine in the brain, severe speech and language delay, epilepsy, and autistic behaviour.